Left side:
- 20-methylheneicosanoyl-CoA [20-methylhenicosanoyl-CoA(4−)]: CHEBI:232000; formula C43H74N7O17P3S, charge -4; SMILES CC(C)CCCCCCCCCCCCCCCCCCC(=O)SCCNC(=O)CCNC(=O)[C@H](O)C(C)(C)COP(=O)([O-])OP(=O)([O-])OC[C@H]1O[C@@H](n2cnc3c(N)ncnc32)[C@H](O)[C@@H]1OP(=O)([O-])[O-]
- 2 x NADPH [NADPH(4−)]: CHEBI:57783; formula C21H26N7O17P3, charge -4; SMILES NC(=O)C1=CN([C@@H]2O[C@H](COP(=O)([O-])OP(=O)([O-])OC[C@H]3O[C@@H](n4cnc5c(N)ncnc54)[C@H](OP(=O)([O-])[O-])[C@@H]3O)[C@@H](O)[C@H]2O)C=CC1
- 2 x H(+) [hydron]: CHEBI:15378; formula H, charge 1; SMILES [H+]
Right side:
- 20-methylheneicosan-1-ol [20-methylhenicosan-1-ol]: CHEBI:84915; formula C22H46O, charge 0; SMILES CC(C)CCCCCCCCCCCCCCCCCCCO
- CoA [coenzyme A(4−)]: CHEBI:57287; formula C21H32N7O16P3S, charge -4; SMILES CC(C)(COP(=O)([O-])OP(=O)([O-])OC[C@H]1O[C@@H](n2cnc3c(N)ncnc32)[C@H](O)[C@@H]1OP(=O)([O-])[O-])[C@@H](O)C(=O)NCCC(=O)NCCS
- 2 x NADP(+) [NADP(3−)]: CHEBI:58349; formula C21H25N7O17P3, charge -3; SMILES NC(=O)c1ccc[n+]([C@@H]2O[C@H](COP(=O)([O-])OP(=O)([O-])OC[C@H]3O[C@@H](n4cnc5c(N)ncnc54)[C@H](OP(=O)([O-])[O-])[C@@H]3O)[C@@H](O)[C@H]2O)c1
Reaction SMILES (left to right): CC(C)CCCCCCCCCCCCCCCCCCC(=O)SCCNC(=O)CCNC(=O)[C@H](O)C(C)(C)COP(=O)([O-])OP(=O)([O-])OC[C@H]1O[C@@H](N2C=NC3=C2N=CN=C3N)[C@H](O)[C@@H]1OP(=O)([O-])[O-].NC(=O)C1=CN([C@@H]2O[C@H](COP(=O)([O-])OP(=O)([O-])OC[C@H]3O[C@@H](N4C=NC5=C4N=CN=C5N)[C@H](OP(=O)([O-])[O-])[C@@H]3O)[C@@H](O)[C@H]2O)C=CC1.NC(=O)C1=CN([C@@H]2O[C@H](COP(=O)([O-])OP(=O)([O-])OC[C@H]3O[C@@H](N4C=NC5=C4N=CN=C5N)[C@H](OP(=O)([O-])[O-])[C@@H]3O)[C@@H](O)[C@H]2O)C=CC1.[H+].[H+]>>CC(C)CCCCCCCCCCCCCCCCCCCO.NC(=O)C1=CC=C[N+]([C@@H]2O[C@H](COP(=O)([O-])OP(=O)([O-])OC[C@H]3O[C@@H](N4C=NC5=C4N=CN=C5N)[C@H](OP(=O)([O-])[O-])[C@@H]3O)[C@@H](O)[C@H]2O)=C1.NC(=O)C1=CC=C[N+]([C@@H]2O[C@H](COP(=O)([O-])OP(=O)([O-])OC[C@H]3O[C@@H](N4C=NC5=C4N=CN=C5N)[C@H](OP(=O)([O-])[O-])[C@@H]3O)[C@@H](O)[C@H]2O)=C1.CC(C)(COP(=O)([O-])OP(=O)([O-])OC[C@H]1O[C@@H](N2C=NC3=C2N=CN=C3N)[C@H](O)[C@@H]1OP(=O)([O-])[O-])[C@@H](O)C(=O)NCCC(=O)NCCS
Status: approved, chemically balanced.

Enzymes curated in Swiss-Prot (3 proteins, 3 organisms):
- Homo sapiens (Human): FAR2, Fatty acyl-CoA reductase 2 (Q96K12; physiological direction left-to-right; experimental; PMID:35238077)
- Bos taurus (Bovine): FAR2, Fatty acyl-CoA reductase 2 (Q0P5J1; physiological direction left-to-right; by similarity)
- Mus musculus (Mouse): Far2, Fatty acyl-CoA reductase 2 (Q7TNT2; physiological direction left-to-right; curator inference; PMID:35238077)

Literature: PMID:35238077

These participants make up RHEA:81771: 20-methylheneicosanoyl-CoA + 2 NADPH + 2 H(+) = 20-methylheneicosan-1-ol + 2 NADP(+) + CoA
Gene Ontology function: GO:0102965 alcohol-forming long-chain fatty acyl-CoA reductase (NADP+) activity
Specific form of: a long-chain fatty acyl-CoA + 2 NADPH + 2 H(+) = a long-chain primary fatty alcohol + 2 NADP(+) + CoA (RHEA:52716)
